Caption: Schematic overview of alpha‐Linolenic acid metabolic pathway and some related metabolites in heat‐stressed broilers. Red, metabolites in HS group versus NT group upregulation
Paper: Hepatic lipid metabolomics in response to heat stress in local broiler chickens breed (Huaixiang chickens). Yan Guo, et al. Vet Med Sci. 2021 Jul;7(4):1369-1378. PMC8294384, F3
Pathway figure: Hepatic lipid metabolomics in response to heat stress in local broiler chickens breed (Huaixiang chickens)
